Proline metabolism in Lactiplantibacillus plantarum
Subsystem of Ankrah2021 - Genome scale metabolic model of Drosophila gut microbe Lactobacillus plantarum (BioModels MODEL2002040006), a genome-scale metabolic model of Lactiplantibacillus plantarum. It holds 1 reaction and 1 gene.

reaction | equation | compartment | EC | gene rule | PMID
P5CD: 1-pyrroline-5-carboxylate dehydrogenase | 1-Pyrroline-5-carboxylate + 2 H2O + NAD+ → L-Glutamate + H+ + NADH | cytoplasm | 1.2.1.88 | non-geneassociatedreaction | -